Engaging Anaphase Catastrophe Mechanisms to Eradicate Aneuploid Cancers
Engaging Anaphase Catastrophe Mechanisms to Eradicate Aneuploid Cancers. Masanori Kawakami, et al. Mol Cancer Ther. 2018 Apr;17(4):724-731. PMC6053917, Figure 3

In KRAS mutant oncoprotein-expressing lung cancer cells, basal expression levels of CP110 protein are reduced. As a result, anaphase catastrophe is readily conferred after inhibiting CP110 activity by use of a CDK2 inhibitor. This increases sensitivity of KRAS mutant lung cancer cells to treatment with a CDK1 or CDK2 inhibitor. The font size is meant to convey the relative contribution of the highlighted species. The arrow size displays the relative extent of the indicated engaged pathway.

Candidate Homo sapiens genes, from OCR of the figure and alias matching: CDK2, CCP110, KRAS
